Pathway figure: Platelet Alpha-granule and dense granule formation in megakaryocytes
Paper: The life cycle of platelet granules. Anish Sharda, et al. F1000Res. 2018;7:236. PMC5832915, F1
Text mining of the figure suggests these Homo sapiens genes: FOSB, FOSL2, JUND, NBEAL2, TG, JUN, JUNB, FOS, CLTA, CLTB, CLTC, TFAP2A, FOSL1

Caption: ( A) α-Granules derive from two major pathways: synthetic and endocytic. The synthetic pathway originates at the trans-Golgi network (TGN). Soluble clathrin molecules recruited to the TGN self-assemble into a lattice structure and interact with coat proteins, presumed to be adaptor protein 1 (AP1), to form clathrin-coated pits. These pits invaginate to bud off early membrane-bound vesicles that are ultimately directed to early endosomes. Endocytic vesicles originate similarly at the plasma membrane employing adaptor protein 2 (AP2) and ultimately merge into early endosomes. α-Granules mature in multivesicular bodies (MVBs), a process that requires proteins VPS33B, VPS16B, and NBEAL2. ( B) Dense (δ) granules are lysosomal-related organelles, which are derived from the endosomal compartment. The current understanding of biogenesis of dense granule is highly speculative and was extrapolated from the biogenesis of melanosomes. Early endosomes provide input for developing dense granules, which may mature in MVBs. In melanosomes, BLOC1 is required for the exit of tubular structures carrying cargo from the endosomes, which are directed to the developing melanosomes by BLOC2. Alternatively, cargoes can be directed to developing dense granules by an AP3-dependent pathway, which may or may not require BLOC2. BLOC, biogenesis of lysosome-related organelles complex.
